MNXR168233: reaction in the MetaNetX namespace

Reaction: 1,2-dioctanoyl-sn-glycero-3-diphosphate + H2O = H(+) + 1,2-dioctanoyl-sn-glycero-3-phosphate + phosphate
Mass and charge balanced.
Compounds:
- 1,2-dioctanoyl-sn-glycero-3-diphosphate (MNXM146753; chebi:82765), C19H35O11P2, charge -3, SMILES CCCCCCCC(=O)OC[C@H](COP(=O)([O-])OP(=O)([O-])[O-])OC(=O)CCCCCCC
- H2O (WATER; mnx:WATER), H2O, charge 0, SMILES [H]O[H]
- H(+) (MNXM1; mnx:PROTON), H, charge 1, SMILES [H+]
- 1,2-dioctanoyl-sn-glycero-3-phosphate (MNXM67267; chebi:78229), C19H35O8P, charge -2, SMILES CCCCCCCC(=O)OC[C@H](COP(=O)([O-])[O-])OC(=O)CCCCCCC
- phosphate (MNXM9; chebi:43474), HO4P, charge -2, SMILES [H]OP(=O)([O-])[O-]

The same reaction in each source database:
- Rhea 42856: 1,2-dioctanoyl-sn-glycero-3-diphosphate + H2O = 1,2-dioctanoyl-sn-glycero-3-phosphate + phosphate + H(+)
